# GRB2
Organism: Homo sapiens
Identifier: P62993
Protein name: Growth factor receptor-bound protein 2

Regulation collected from pathway and interaction resources:
SHC1 (SHC-transforming protein 1) activates GRB2 [Adhesome, BioGRID, CA1, Cui2007, DOMINO, ELM, HINT, HPRD, InnateDB, IntAct, LMPID, Li2012, Lit-BM-17, NetPath, SIGNOR, SPIKE, Wang; PMID 10049786, 10080542, 10477741, 10570290, 10592173, 10749687, 10961885, 11302736, 11505033, 11707404, 11782427, 11827484, 11964172, 11997181, 12213123, 12441060, 12485888, 12577067, 1465135, 15341520, 15688026, 15812354, 16436051, 16520382, 17314098, 17673906, 18174162, 18273058, 19380743, 20697350, 23178716, 7514169, 7523859, 7524086, 7529871, 7535773, 7717978, 8051109, 8112292, 8114695, 8195171, 8294403, 8491186, 8524223, 8621719, 8647288, 8662733, 8663178, 8808684, 8939605, 8940013, 8950973, 8995379, 9045692, 9083103, 9126968, 9129019, 9175774, 9199344, 9252386, 9254595, 9434624, 9541596, 9544989, 9566877, 9886492, 9927207, 7744881, 26645482, 10356320, 11746524, 11792427, 21706016, 21725358, 22057045, 26551075, 33961781, 35271311, 7537740, 9488479, 11707405, 7798267, 9733714, 25416956, 9710204, 11370743, 24189400, 7650032, 8662998, 8810340, 10748054, 10891441, 12955078, 16371368, 19531499, 7505797, 7760801, 7963520, 8235613, 8551221, 8621475, 8621483, 9171350, 9448048, 9461587, 10207047, 10523831, 24737791, 16713569]
CBL (E3 ubiquitin-protein ligase CBL) activates GRB2 [ACSN, Adhesome, BioGRID, DIP, DOMINO, ELM, HINT, HPRD, IntAct, LMPID, Lit-BM-17, NetPath, SPIKE, Wang; PMID 10514377, 17635922, 10025673, 10086340, 10204582, 10570290, 10829062, 11823423, 11964172, 11997436, 12839496, 12941616, 15210722, 15677445, 16906159, 17072306, 17094785, 17372273, 17971399, 18273061, 19380743, 20124286, 20936779, 23799367, 7642581, 7791764, 8083187, 8621719, 8695851, 8943292, 8950973, 8995358, 9108392, 9129019, 9174058, 9178909, 9233773, 9234717, 9242692, 9311917, 9367879, 9434624, 9461587, 9541596, 9590251, 9716598, 9851874, 9872323, 8649804, 11314042, 10521482, 11399323, 11792427, 14725908, 15782196, 21706016, 33961781, 8626404, 8647120, 8662998, 8824292, 8900205, 11133830, 169092, 8063801, 8621483, 8995445, 9108316, 917890, 9295052, 98621719, 25814554, 7592693, 11263968, 17944804, 19836242, 25036637, 25872741, 7537740, 9092538, 9259313, 17904548, 19531499, 16713569]
SOS1 (Son of sevenless homolog 1) activates GRB2 [Adhesome, BioGRID, Cui2007, DOMINO, ELM, HINT, HPRD, InnateDB, IntAct, KEGG, LMPID, Lit-BM-17, NetPath, SPIKE, Wang; PMID 10025673, 10207103, 10319320, 10477741, 10570290, 10592173, 10716926, 11960376, 11964172, 11997436, 12345678, 12577067, 16520382, 16906159, 17474147, 18778683, 19323566, 19380743, 20005866, 7510700, 7514169, 7527391, 7629138, 7629168, 7642581, 7664271, 7773778, 7773779, 8112292, 8188688, 8479540, 8479541, 8493579, 8647802, 8695800, 8810325, 8940013, 8943292, 9009162, 9199344, 9344843, 9447984, 9716598, 9872323, 22427012, 28166272, 8816480, 23334917, 31970984, 11726515, 11746524, 11777939, 14679214, 20473329, 21706016, 33961781, 7862111, 8626525, 9374537, 9478994, 9569023, 21988832, 9383403, 16893902, 10359574, 12955078, 19531499, 7760801, 7862167, 7898932, 8235613, 8621483, 8950973, 9544989, 9697839, 9815779, 16713569]
EGFR (Epidermal growth factor receptor) activates GRB2 [CA1, Cui2007, DIP, DOMINO, ELM, HINT, HPRD, HPRD-phos, InnateDB, IntAct, KEGG, KEGG-MEDICUS, LMPID, Li2012, Lit-BM-17, NetPath, PhosphoPoint, PhosphoSite, REACH, SIGNOR, SPIKE, Wang, iPTMnet, phosphoELM; PMID 1322798, 8479540, 12577067, 16273093, 16729043, 7518560, 10229072, 11896612, 14679214, 15657067, 15782189, 15782196, 16799092, 19531499, 20473329, 21278786, 21278788, 21706016, 22973453, 23178716, 23799367, 24658140, 25402006, 27059931, 31585087, 31985874, 34591642, 36948698, 7510700, 7527043, 7650032, 8647858, 8662998, 8665853, 8887653, 8940013, 9020117, 11726515, 8810325, 31980649, 8491186, 10026169, 10085134, 10595738, 11370743, 11408594, 11960376, 17242169, 17971399, 18271526, 19289468, 19836242, 20124286, 21596750, 23956138, 24189400, 24797263, 7506413, 7592693, 8810340, 9050991, 9416834, 9886492, 17991782, 19509291, 9544989, 23181695, 24697349, 11084343, 12648464, 16317285, 16713569]
PTPN11 (Tyrosine-protein phosphatase non-receptor type 11) activates GRB2 [Adhesome, BioGRID, CA1, Cui2007, DOMINO, ELM, HINT, HPRD, InnateDB, IntAct, KEGG, Li2012, Lit-BM-17, NetPath, SIGNOR, SPIKE, Wang; PMID 10080542, 10212213, 10592173, 10747947, 11432792, 11602579, 11684012, 19380743, 7522233, 7523381, 8041791, 8702859, 8959326, 8978300, 8995399, 9361008, 9362449, 9632781, 9824671, 12577067, 20473329, 21706016, 31585087, 33961781, 8647120, 8943348, 12531430, 7534299, 10973965, 15010462, 15882975, 16371368, 9254654, 9660791, 9804835, 11085989, 23420874, 16189514]
GAB1 (GRB2-associated-binding protein 1) activates GRB2 [Adhesome, Cui2007, DOMINO, ELM, HINT, HPRD, InnateDB, IntAct, KEGG, Lit-BM-17, NetPath, SPIKE, Wang; PMID 10592173, 10871282, 10913131, 11027663, 11314042, 11445578, 11960376, 19380743, 19523899, 20005866, 20936779, 22536782, 8596638, 9242692, 9804835, 12773374, 20473329, 33961781, 9890893, 21706016, 15010462, 14685170]
CBLB (E3 ubiquitin-protein ligase CBL-B) inhibits (majority of sources) or activates GRB2 [ACSN, CA1, Cui2007, DOMINO, HINT, HPRD, IntAct, Lit-BM-17, NetPath, SIGNOR, SPIKE, Wang; PMID 10514377, 17635922, 11375397, 8626404, 12577067, 21706016, 29997244, 31467278, 33961781, 37398436, 9614102, 10086340, 20936779, 21900206, 25416956, 27107012, 32814053, 10022120, 19531499, 16189514]
ABL1 (Tyrosine-protein kinase ABL1) inhibits (majority of sources) or activates GRB2 [Adhesome, BioGRID, CA1, Cui2007, DOMINO, HINT, HPRD, InnateDB, KEGG, Lit-BM-17, PhosphoPoint, PhosphoSite, REACH, SPIKE, Wang; PMID 10592173, 16955467, 17474147, 19380743, 19823681, 7926767, 8112292, 8596638, 8647802, 9407116, 14725908, 8194526, 9516488, 11726515, 23950177, 22726438, 23181695, 20841568, 16713569]
LCP2 (Lymphocyte cytosolic protein 2) activates GRB2 [BioGRID, Cui2007, DOMINO, ELM, HINT, HPRD, HuRI, IntAct, KEGG, Lit-BM-17, SPIKE, Wang; PMID 8995445, 17235283, 11314042, 12176364, 12620234, 12773374, 20159979, 20736164, 15929943, 7706237, 9716598, 20936779, 25416956, 32296183, 10204582, 10224278, 19380743, 8695800]
PTK2 (Focal adhesion kinase 1) activates GRB2 [Adhesome, Cui2007, HINT, HPRD, InnateDB, IntAct, KEGG, Li2012, Lit-BM-17, NetPath, PhosphoPoint, SIGNOR, SPIKE, Wang; PMID 10085298, 10749687, 10806474, 11119718, 12005431, 12558988, 16298995, 21900206, 7597091, 7997267, 8649427, 8816475, 9148935, 20473329, 9374537, 12110680, 15688067, 16713569]
BCR (Breakpoint cluster region protein) acts on GRB2 [BioGRID, ELM, HINT, HPRD, IntAct, Li2012, Lit-BM-17, PhosphoPoint, REACH, Wang; PMID 10887132, 9178913, 8673601, 11726515, 14725908, 15143164, 21706016, 33961781, 7529874, 8112292, 8955135, 8995379, 9174058, 9747873, 19380743, 22726438, 23181695]
IRS1 (Insulin receptor substrate 1) activates GRB2 [Adhesome, CA1, Cui2007, DIP, ELM, HINT, HPRD, KEGG, LMPID, Li2012, NetPath, SIGNOR, SPIKE, Wang; PMID 10592173, 11259577, 12173038, 12679424, 7486683, 8114695, 8196603, 8265614, 8491186, 8536716, 21706016, 8388384, 7488107, 8810325, 10358772, 11788580, 7862167]
VAV1 (Proto-oncogene vav) activates GRB2 [Adhesome, HINT, HPRD, InnateDB, IntAct, Li2012, Lit-BM-17, NetPath, SIGNOR, SPIKE, Wang; PMID 10207103, 11406576, 15558030, 18692475, 7478592, 7809090, 8900182, 9013873, 16339550, 29997244, 31467278, 8647120, 7651724, 8621483, 9209406, 16713569]
ERBB2 (Receptor tyrosine-protein kinase erbB-2) activates GRB2 [Cui2007, DOMINO, HINT, HPRD, IntAct, KEGG, Li2012, Lit-BM-17, PhosphoPoint, SIGNOR, SPIKE, Wang; PMID 16273093, 16729043, 17875712, 21278786, 22973453, 24658140, 8665853, 11173924, 11606575, 31980649, 24189400, 9710588, 9756944, 14967450, 16713569]
LAT (Linker for activation of T-cells family member 1) activates GRB2 [BioGRID, Cui2007, DIP, HINT, HPRD, IntAct, KEGG, Li2012, Lit-BM-17, NetPath, SIGNOR, SPIKE, Wang; PMID 8063801, 16906159, 10811803, 12186560, 16938345, 7510700, 7516467, 9489702, 11368773, 17043143, 23150273, 16713569]
PRKCA (Protein kinase C alpha type) inhibits GRB2 [ACSN, Adhesome; PMID 11313945, 11447289, 11940581, 15567848, 16488589, 17496910, 19615955, 21386996, 6321473, 8321321, 12881490]
KIT (Mast/stem cell growth factor receptor Kit) activates GRB2 [BioGRID, DIP, ELM, HINT, HPRD, InnateDB, IntAct, KEGG, KEGG-MEDICUS, Lit-BM-17, NetPath, PhosphoPoint, SIGNOR, SPIKE, Wang; PMID 17904548, 7523859, 8950973, 10377264, 10022833, 7523381, 8647802, 24728074, 17452978, 16713569]
PRKCZ (Protein kinase C zeta type) inhibits GRB2 [ACSN; PMID 11313945, 11447289, 11940581, 15567848, 16488589, 17496910, 19615955, 21386996, 6321473, 8321321]
TNK2 (Activated CDC42 kinase 1) acts on GRB2 [BioGRID, DOMINO, HINT, HPRD, IntAct, Lit-BM-17, NetPath, PhosphoPoint, SPIKE; PMID 22553920, 16137687, 14506255, 21309750, 33961781, 8647288, 20936779, 11394904, 20086093, 16189514]
CD28 (T-cell-specific surface glycoprotein CD28) activates GRB2 [BioGRID, ELM, HINT, HPRD, KEGG, Li2012, SIGNOR, SPIKE, Wang; PMID 8576157, 9694876, 24098653, 27927989, 24475931, 7584133, 7737275, 18829987, 21487479]
MET (Hepatocyte growth factor receptor) activates GRB2 [BioGRID, Cui2007, ELM, HINT, HPRD, KEGG, KEGG-MEDICUS, LMPID, Li2012, PhosphoPoint, SIGNOR, Wang; PMID 8662889, 11063574, 12475979, 11439336, 15546961, 21222362, 7511210, 9660480, 22128289]
PTPN6 (Tyrosine-protein phosphatase non-receptor type 6) acts on GRB2 [Adhesome, BioGRID, HINT, HPRD, InnateDB, IntAct, Li2012, Lit-BM-17, SPIKE, Wang; PMID 10747947, 11171044, 11328818, 11964172, 14551136, 25535246, 8632004, 10660620, 16189514]
SPRY2 (Protein sprouty homolog 2) inhibits GRB2 [ACSN, BioGRID, HINT, HPRD, HuRI, InnateDB, SPIKE, Wang; PMID 11447289, 11997436, 15173823, 17496910, 10940627, 16339969, 16893902, 12402043, 16189514]
BLNK (B-cell linker protein) activates GRB2 [BioGRID, Cui2007, DOMINO, HINT, HPRD, IntAct, KEGG, Li2012, Lit-BM-17, NetPath, SPIKE, Wang; PMID 10820378, 9705962, 10556826, 11449366, 16912232, 21822214, 9697839, 16189514]
FRS2 (Fibroblast growth factor receptor substrate 2) activates GRB2 [BioGRID, Cui2007, HINT, HPRD, KEGG, NetPath, SIGNOR, SPIKE, Wang; PMID 8780727, 10092678, 21706016, 11997436, 12402043, 9182757, 12974390, 16189514]
PTK2B (Protein-tyrosine kinase 2-beta) activates GRB2 [Adhesome, CA1, Cui2007, HINT, HPRD, InnateDB, NetPath, PhosphoPoint, SPIKE, Wang; PMID 10329689, 10354709, 10749687, 19380485, 8695788, 9560226, 9091579, 16713569]
PTPRA (Receptor-type tyrosine-protein phosphatase alpha) inhibits GRB2 [Adhesome, HINT, HPRD, IntAct, SPIKE, Wang; PMID 11923305, 7518772, 8670803, 28065597, 28330616, 33961781, 35271311, 16189514]
FGFR2 (Fibroblast growth factor receptor 2) activates GRB2 [HINT, InnateDB, IntAct, KEGG, KEGG-MEDICUS, Lit-BM-17, PhosphoSite, REACH, RLIMS-P, SIGNOR, Wang, iPTMnet; PMID 19735729, 22726438, 24440983, 20554525, 26103942, 33795832, 23420874]
MAP4K5 (Mitogen-activated protein kinase kinase kinase kinase 5) acts on GRB2 [HINT, HPRD, IntAct, Lit-BM-17, PhosphoPoint, SPIKE; PMID 21706016, 32707033, 33961781, 9788432, 17474147, 20936779, 17145710]
SPRY1 (Protein sprouty homolog 1) inhibits GRB2 [ACSN, CA1, Cui2007, HPRD, SPIKE, Wang; PMID 11447289, 11997436, 15173823, 17496910, 15031289, 12402043, 16893902]
ERBB3 (Receptor tyrosine-protein kinase erbB-3) activates GRB2 [DOMINO, HINT, HPRD, IntAct, Lit-BM-17, PhosphoPoint, SIGNOR, SPIKE, Wang; PMID 16729043, 24658140, 11173924, 24189400, 9756944, 14967450]
ERBB4 (Receptor tyrosine-protein kinase erbB-4) activates GRB2 [DOMINO, ELM, HINT, HPRD, Lit-BM-17, PhosphoPoint, SIGNOR, SPIKE, Wang; PMID 16729043, 12731860, 22973453, 24658140, 25140053, 16829981]
MAP4K1 (Mitogen-activated protein kinase kinase kinase kinase 1) acts on GRB2 [DOMINO, HINT, HPRD, IntAct, Lit-BM-17, NetPath, PhosphoPoint, SPIKE, Wang; PMID 17474147, 32707033, 9346925, 9788432, 9891069, 11279207]
MAPK12 (Mitogen-activated protein kinase 12) acts on GRB2 [ACSN, HPRD, PhosphoPoint, SPIKE; PMID 11274345, 12738796, 15187187, 18039929, 9019171, 16189514]
MAPK14 (Mitogen-activated protein kinase 14) acts on GRB2 [ACSN, HPRD, PhosphoPoint, SPIKE; PMID 11274345, 12738796, 15187187, 18039929, 8695800, 16189514]
RET (Proto-oncogene tyrosine-protein kinase receptor Ret) activates GRB2 [HINT, HPRD, Li2012, PhosphoPoint, SPIKE, Wang; PMID 10995764, 15677445, 7665556, 8183561, 9393871, 16189514]
SRC (Proto-oncogene tyrosine-protein kinase Src) activates GRB2 [Adhesome, HPRD, KEGG-MEDICUS, PhosphoPoint, PhosphoSite, REACH, RLIMS-P, SIGNOR, SPIKE, Wang, iPTMnet; PMID 11964172, 12624098, 9016807, 20554525, 26103942, 16713569]
AXL (Tyrosine-protein kinase receptor UFO) acts on GRB2 [HINT, HPRD, InnateDB, IntAct, Lit-BM-17, PhosphoPoint, SPIKE; PMID 12470648, 18346204, 36948698, 9178760, 16189514]
IRS2 (Insulin receptor substrate 2) activates GRB2 [HPRD, NetPath, SPIKE, Wang; PMID 7559579, 9852124, 10358772, 11788580, 11305324]
JAK2 (Tyrosine-protein kinase JAK2) activates GRB2 [HINT, HPRD, Lit-BM-17, PhosphoPoint, PhosphoSite, Wang, iPTMnet, phosphoELM; PMID 8536716, 8950973, 7500025, 17474147, 19273609]
PTEN (Phosphatidylinositol 3,4,5-trisphosphate 3-phosphatase and dual-specificity protein phosphatase PTEN) inhibits GRB2 [ACSN, Wang; PMID 10648629, 12040186, 15584861, 16288286, 17218262]
PTPN1 (Tyrosine-protein phosphatase non-receptor type 1) acts on GRB2 [Adhesome, HINT, HPRD, IntAct, Li2012, SPIKE, Wang; PMID 10660596, 12388170, 15896299, 8940134, 16189514]
BCAR1 (Breast cancer anti-estrogen resistance protein 1) acts on GRB2 [Adhesome, BioGRID, HPRD, Li2012, Wang; PMID 10085298, 10822386, 8649368, 8700507]
CBLC (E3 ubiquitin-protein ligase CBL-C) acts on GRB2 [ACSN, HPRD, NetPath, SPIKE; PMID 10514377, 17635922, 10086340, 16189514]
CSF1R (Macrophage colony-stimulating factor 1 receptor) activates GRB2 [HINT, HPRD, KEGG, Lit-BM-17, PhosphoPoint; PMID 8262059, 9178909, 9380408, 10025673]
EGF (Pro-epidermal growth factor) activates GRB2 [ACSN, BEL-Large-Corpus, HPRD, NetPath, Wang; PMID 17673906, 10973965, 19531499, 17081983]
FLT4 (Vascular endothelial growth factor receptor 3) activates GRB2 [HPRD, PhosphoPoint, Wang; PMID 7675451, 7970715, 8662748, 9927207]
IRS4 (Insulin receptor substrate 4) activates GRB2 [BioGRID, HINT, HPRD, InnateDB, Wang; PMID 9553137, 15870689, 21706016, 15316024]
PDGFRB (Platelet-derived growth factor receptor beta) activates GRB2 [BioGRID, DIP, HINT, HPRD, KEGG-MEDICUS, Li2012, PhosphoPoint, SIGNOR, SPIKE, Wang; PMID 7935391, 7486683, 9362449, 16713569]
SYK (Tyrosine-protein kinase SYK) activates GRB2 [Adhesome, HPRD, PhosphoPoint, SPIKE, Wang; PMID 10747947, 11964172, 22267732, 16189514]
EPOR (Erythropoietin receptor) activates GRB2 [HINT, HPRD, InnateDB, Li2012, SPIKE, Wang; PMID 7534299, 8647802, 16713569]
EPS15 (Epidermal growth factor receptor substrate 15) activates GRB2 [HINT, Lit-BM-17, SPIKE, Wang; PMID 19109251, 7797522, 17474147]
KDR (Vascular endothelial growth factor receptor 2) activates GRB2 [HPRD, Li2012, PhosphoPoint, SIGNOR, SPIKE, Wang; PMID 10319320, 16966330, 9405464]
MAP2 (Microtubule-associated protein 2) acts on GRB2 [BioGRID, DOMINO, HINT, HPRD, IntAct, LMPID, Li2012, Lit-BM-17, SPIKE, Wang; PMID 10781592, 11546790, 15536091]
MST1R (Macrophage-stimulating protein receptor) acts on GRB2 [BioGRID, HPRD, PhosphoPoint, Wang; PMID 7488076, 8918464, 16103119]
SHC3 (SHC-transforming protein 3) activates GRB2 [HPRD, SIGNOR, Wang; PMID 12242309, 16729043, 16829981]
ALK (ALK tyrosine kinase receptor) acts on GRB2 [HPRD, PhosphoSite, SIGNOR, SPIKE, iPTMnet; PMID 20554525, 17145710]
AP2A1 (AP-2 complex subunit alpha-1) activates GRB2 [DOMINO, NetPath, SPIKE, Wang; PMID 12577067, 17145710]
BTK (Tyrosine-protein kinase BTK) activates GRB2 [Lit-BM-17, SPIKE, Wang; PMID 19380743, 20936779]
CD22 (B-cell receptor CD22) acts on GRB2 [HPRD, InnateDB, Li2012, NetPath, SPIKE, Wang; PMID 11551923, 10748054]
CD300LB (CMRF35-like molecule 7) activates GRB2 [InnateDB, SIGNOR; PMID 16920917, 20959446]
DOK3 (Docking protein 3) activates GRB2 [SIGNOR, SPIKE; PMID 32323266, 17290227]
EPHB1 (Ephrin type-B receptor 1) acts on GRB2 [HPRD, Lit-BM-17, PhosphoPoint, SPIKE, Wang; PMID 8798570, 17145710]
FGFR1 (Fibroblast growth factor receptor 1) activates GRB2 [HPRD, KEGG, KEGG-MEDICUS, PhosphoPoint, SPIKE, Wang; PMID 9480847, 16713569]
FN1 (Fibronectin) activates GRB2 [Lit-BM-17, SPIKE, Wang; PMID 18624398, 19738201]
FYN (Tyrosine-protein kinase Fyn) activates GRB2 [Adhesome, HPRD, Wang; PMID 7499280, 9344857]
IL2RB (Interleukin-2 receptor subunit beta) activates GRB2 [HPRD, SPIKE, Wang; PMID 10602027, 16189514]
IL6ST (Interleukin-6 receptor subunit beta) activates GRB2 [InnateDB, KEGG, NetPath, SPIKE, Wang; PMID 9013873, 7963520]
ITK (Tyrosine-protein kinase ITK/TSK) acts on GRB2 [HINT, HPRD, NetPath, PhosphoPoint; PMID 10636929, 8985255]
JAK1 (Tyrosine-protein kinase JAK1) activates GRB2 [BioGRID, HPRD, PhosphoPoint, Wang; PMID 11527382, 8536716]
MERTK (Tyrosine-protein kinase Mer) acts on GRB2 [HPRD, InnateDB, PhosphoPoint; PMID 9891051, 12920122]
MUC1 (Mucin-1) acts on GRB2 [HINT, HPRD, Li2012, Lit-BM-17, SPIKE; PMID 7664271, 20936779]
NTRK1 (High affinity nerve growth factor receptor) activates GRB2 [BioGRID, CA1, Cui2007, HPRD, KEGG, PhosphoPoint, Wang; PMID 10748052, 11733534]
RASA1 (Ras GTPase-activating protein 1) activates GRB2 [Adhesome, HPRD, SPIKE, Wang; PMID 12441060, 16713569]
SNTA1 (Alpha-1-syntrophin) activates GRB2 [HPRD, KEGG; PMID 11278583, 11551227]
TEK (Angiopoietin-1 receptor) acts on GRB2 [HINT, HPRD, Li2012, PhosphoPoint, Wang; PMID 10521483, 7478529]
ZAP70 (Tyrosine-protein kinase ZAP-70) acts on GRB2 [HPRD, NetPath, PhosphoPoint, SPIKE, Wang; PMID 7629168, 8798643]
AGT (Angiotensinogen) activates GRB2 [SPIKE, Wang; PMID 18624398]
AP2S1 (AP-2 complex subunit sigma) activates GRB2 [DOMINO, NetPath, SPIKE, Wang; PMID 12577067]
BCR/ABL fusion acts on GRB2 [PhosphoSite, iPTMnet; PMID 11726515]
DLG4 (MAGUK scaffold protein DLG4) activates GRB2 [SPIKE, Wang; PMID 17474147]
DRD3 (Dopamine receptor D3) activates GRB2 [CA1, Cui2007, HPRD, Wang; PMID 11384839]
EPHA2 (Ephrin type-A receptor 2) activates GRB2 [Cui2007, HPRD, PhosphoPoint, Wang; PMID 12400011]
EPHB2 (Ephrin type-B receptor 2) acts on GRB2 [HPRD, PhosphoPoint; PMID 16298995]
EPHB6 (Ephrin type-B receptor 6) acts on GRB2 [HPRD, PhosphoPoint; PMID 11466354]
FGFR3 (Fibroblast growth factor receptor 3) activates GRB2 [HPRD, KEGG-MEDICUS, PhosphoPoint, Wang; PMID 9045692]
FLT1 (Vascular endothelial growth factor receptor 1) acts on GRB2 [HPRD, Li2012, PhosphoPoint, Wang; PMID 9722576]
FLT3 (Receptor-type tyrosine-protein kinase FLT3) activates GRB2 [HPRD, KEGG, KEGG-MEDICUS, PhosphoPoint, SIGNOR, SPIKE, Wang; PMID 10080542]
GCSAM (Germinal center-associated signaling and motility protein) inhibits GRB2 [SIGNOR; PMID 31362927]
HBEGF (Proheparin-binding EGF-like growth factor) activates GRB2 [ACSN, Wang; PMID 17673906]
IL3RA (Interleukin-3 receptor subunit alpha) activates GRB2 [SPIKE, Wang; PMID 17474147]
MAP3K1 (Mitogen-activated protein kinase kinase kinase 1) acts on GRB2 [NetPath, PhosphoPoint, SPIKE, Wang; PMID 9733714]
MAPK1 (Mitogen-activated protein kinase 1) activates GRB2 [Adhesome, HPRD, PhosphoPoint, Wang; PMID 8994038]
MS4A2 (High affinity immunoglobulin epsilon receptor subunit beta) activates GRB2 [HPRD, Wang; PMID 8995445]
NGFR (Tumor necrosis factor receptor superfamily member 16) activates GRB2 [HPRD, Wang; PMID 9368064]
PAK1 (Serine/threonine-protein kinase PAK 1) acts on GRB2 [Adhesome, HPRD, NetPath, PhosphoPoint, SPIKE, Wang; PMID 12522133]
PAK4 (Serine/threonine-protein kinase PAK 4) acts on GRB2 [HPRD, PhosphoPoint; PMID 12529371]
PDGFRA (Platelet-derived growth factor receptor alpha) activates GRB2 [BioGRID, Cui2007, KEGG, KEGG-MEDICUS, Wang; PMID 8943348]
PDGFRA+PDGFRB complex activates GRB2 [SPIKE; PMID 11394873]
PNRC1 (Proline-rich nuclear receptor coactivator 1) inhibits GRB2 [HPRD, InnateDB, Wang; PMID 15122321]
RBP1 (Retinol-binding protein 1) activates GRB2 [CA1, Cui2007, Wang; PMID 10995764]
RPS6KA1 (Ribosomal protein S6 kinase alpha-1) acts on GRB2 [HPRD, PhosphoPoint; PMID 8630373]
SHC2 (SHC-transforming protein 2) activates GRB2 [HPRD, KEGG, Wang; PMID 12006576]
SHC4 (SHC-transforming protein 4) activates GRB2 [HPRD, Wang; PMID 17409413]
USP6NL (USP6 N-terminal-like protein) activates GRB2 [HPRD, Wang; PMID 12399475]
Signalling regulators without a cited paper, each activates GRB2: AGTR2, ALOX15B, AP2A2, BDNF, CAV1, CD79A, CD79B, CD80, CD86, COL1A1, CSF1, CSF2RB, CTF1, EPO, FCER1A, FCER1G, GNAI1, GNB1, GNGT1, HCK, IGF1, IL2, IL2RA, IL2RG, IL3, IL6, IL6R, INS, INSRR, ITGA1, ITGB1, JAK3, KITLG, LAMA1, LCK, LDLRAP1, LIF, LMO4, LRPPRC, LYN, MAPK3, MPL, NGF, NTF3, OSM, PDGFA, PDGFB, PDGFC, PDGFD, PICALM, RPS6KB1, S1PR1, TFF1, TFF2, TFF3, THPO, VEGFA, VEGFC, VEGFD, YWHAH [Wang]; AURKB, CDK7, FLG, SLC7A5 [KEGG]; EGFR+ERBB2, PGR+SRC [KEGG-MEDICUS]; FGFR4 [KEGG-MEDICUS, Wang]; HCST [Cui2007, KEGG, Wang]; IGF1R [KEGG, KEGG-MEDICUS, Wang]; RAPGEF5 [Cui2007, Wang]
Signalling regulators without a cited paper, each acts on GRB2: ITGB3, RACK1 [Li2012, Wang]
Signalling regulators without a cited paper, each inhibits GRB2: MUC20, PTPN2, RHOA [Wang]
AR (Androgen receptor) regulates transcription of GRB2 [HTRIdb; PMID 20610535]
FOXP3 (Forkhead box protein P3) regulates transcription of GRB2 [HTRIdb; PMID 20554955]
hsa-miR-378a-3p targets the mRNA of GRB2 [miRTarBase; PMID 23447532, 23625957]
hsa-miR-124-3p targets the mRNA of GRB2 [miRTarBase; PMID 34277703]
hsa-miR-200a-3p targets the mRNA of GRB2 [miRTarBase; PMID 23874841]
hsa-miR-27a targets the mRNA of GRB2 [miRTarBase; PMID 24725595]
hsa-miR-329-3p targets the mRNA of GRB2 [miRTarBase; PMID 26885689]
hsa-miR-368;hsa-miR-376c targets the mRNA of GRB2 [miRTarBase; PMID 23922722]
hsa-miR-411 targets the mRNA of GRB2 [miRTarBase; PMID 27264952]
hsa-miR-433-3p targets the mRNA of GRB2 [miRTarBase; PMID 19531230]
Small molecules without a cited paper, each acts on GRB2: 117817422, 457193, 89683805 [CancerDrugsDB]
Phosphorylation at Tyr7 by JAK2 [PhosphoSite]
Phosphorylation at Tyr37 by JAK2 [PhosphoSite]
Phosphorylation at Tyr52 by JAK2 [PhosphoSite]
Phosphorylation at Tyr119 by SRC [KEA; PMID 9016807]
Phosphorylation at Tyr160 by SRC [HPRD, KEA, PhosphoSite, REACH, RLIMS-P, SIGNOR; PMID 9016807, 20554525, 26103942]; ALK [HPRD, PhosphoSite, SIGNOR; PMID 20554525]; FGFR2 [PhosphoSite, REACH; PMID 26103942]
Phosphorylation at Tyr168 by EGFR [HPRD, KEA; PMID 11726515]; ABL1 [KEA; PMID 11726515]
Dephosphorylation at Tyr209 by PTPN11 [SIGNOR; PMID 23420874]
Phosphorylation at Tyr209 by EGFR [HPRD, KEA, Li2012, PhosphoSite, REACH, SIGNOR, phosphoELM; PMID 11726515, 23181695]; ABL1 [KEA, REACH; PMID 11726515, 23181695]; JAK2 [HPRD, PhosphoSite, phosphoELM]
Binding partners, no direction known: ABI3BP [SPIKE; PMID 20936779]; ABL2 [DOMINO, HINT, Lit-BM-17, SPIKE; PMID 17474147, 8194526]; ACAP1 [IntAct, Lit-BM-17, SPIKE; PMID 17474147, 25814554]; ACTB [Adhesome, SPIKE; PMID 19380743, 17145710]; ACTG2 [DOMINO, SPIKE; PMID 12577067, 17145710]; ADA [HPRD, SPIKE; PMID 9299436, 16189514]; ADAM12 [Adhesome, HPRD, Wang; PMID 11127814]; ADAM15 [DOMINO, HINT, HPRD, InnateDB, IntAct, SPIKE; PMID 16374509, 11741929, 25825872, 18296648, 16189514]; AFF2 [DOMINO, SPIKE; PMID 17474147]; AGER [HINT, Lit-BM-17, SPIKE; PMID 21706016, 17474147]; AIRE [DOMINO, SPIKE; PMID 17474147]; AJUBA [Adhesome, HPRD, Wang; PMID 10330178]; ALOX5 [BioGRID, HINT, HPRD; PMID 7929073, 8585605]; ANXA2 [HPRD, SPIKE; PMID 7510700, 16189514]; AP2B1 [DOMINO, NetPath, SPIKE; PMID 12577067]; AP2M1 [DOMINO, SPIKE; PMID 12577067, 17145710]; APOL5 [DOMINO, SPIKE; PMID 17474147]; APP [ELM, HINT, HPRD, InnateDB, LMPID, SPIKE; PMID 22001015, 12485888, 15341520, 17314098, 19602287]; ARHGAP32 [Adhesome, SPIKE; PMID 20936779]; ARHGEF11 [DOMINO, SPIKE; PMID 17474147]; ARHGEF5 [ELM, HINT, IntAct, Lit-BM-17; PMID 24189400, 32203420, 33961781, 21988832]; ASAP1 [DOMINO, HINT, IntAct, Lit-BM-17, SPIKE; PMID 17474147, 21706016, 33961781, 20936779, 21988832, 19380743]; ASAP2 [Adhesome, HINT, IntAct, Lit-BM-17, SPIKE; PMID 17474147, 20936779, 21706016, 33961781]; BAZ2A [DOMINO, SPIKE; PMID 17474147]; BCL2A1 [HPRD, SPIKE; PMID 9670936, 16189514]; BECN1 [HINT, IntAct; PMID 38182563, 32814053]; CALD1 [HPRD, SPIKE; PMID 10559276, 16189514]; CAST [DOMINO, SPIKE; PMID 17474147]; CCL5 [HPRD, SPIKE; PMID 9009162, 16189514]; CD19 [HPRD, LMPID, NetPath, SPIKE, Wang; PMID 10706702, 15187135]
Binding partners, no direction known: CD247 [HPRD, NetPath; PMID 7629168]; CD2AP [HINT, HPRD, IntAct, Lit-BM-17; PMID 21706016, 10339567, 21988832, 19380743]; CD59 [DOMINO, NetPath, SPIKE; PMID 12577067, 17145710]; CD72 [HPRD, NetPath, SPIKE, Wang; PMID 10820378, 9740800, 10706702, 16189514]; CDKN1B [DIP, DOMINO, HINT, HPRD, InnateDB, Lit-BM-17, SPIKE; PMID 19523899, 11278754, 16189514]; CRK [Adhesome, BioGRID, HINT, HPRD, Lit-BM-17, NetPath, SPIKE, Wang; PMID 10962563, 10970810, 19380743, 7926767, 8662907, 8810325, 16713569]; CRKL [Adhesome, HPRD, NetPath; PMID 10477741, 9461587]; CSF3R [HINT, HPRD, Lit-BM-17; PMID 14557262, 17001306, 9824671]; CSN2 [SPIKE; PMID 20936779]; CTTN [Adhesome, HINT, HPRD, SPIKE; PMID 11439336, 19380743, 12577067, 21706016, 16189514]; CYTH2 [Adhesome, SPIKE; PMID 17474147]; DAB2 [BioGRID, HPRD, Lit-BM-17, SPIKE; PMID 10542228, 11371563, 9569023, 17474147, 20936779, 22323290, 16713569]; DAG1 [HINT, HPRD, LMPID; PMID 7744812, 10903901]; DBN1 [HINT, IntAct, Lit-BM-17, SPIKE; PMID 12577067, 25814554, 17145710]; DCTN1 [HPRD, SPIKE; PMID 8955163, 16189514]; DCTN2 [SPIKE; PMID 20936779]; DLGAP1 [DOMINO, Lit-BM-17, SPIKE; PMID 17474147, 20936779]; DLGAP2 [DOMINO, SPIKE; PMID 17474147]; DLGAP3 [DOMINO, SPIKE; PMID 17474147]; DLGAP4 [DOMINO, SPIKE; PMID 17474147]; DLX4 [DOMINO, SPIKE; PMID 17474147]; DNM2 [Adhesome, DOMINO, HINT, HPRD, IntAct, LMPID, Lit-BM-17, SPIKE, Wang; PMID 15834155, 16696976, 19380743, 8039498, 11746524, 21706016, 33961781, 21988832, 27107012, 7597091]; DOCK1 [Adhesome, HINT, IntAct, Lit-BM-17, SPIKE; PMID 12615911, 17474147, 20936779, 8657152, 33961781, 21706016]; DOCK3 [DOMINO, SPIKE; PMID 17474147]; DOCK4 [HINT, IntAct, Lit-BM-17; PMID 21706016, 33961781, 21988832]; DUSP15 [DOMINO, SPIKE; PMID 17474147]; EFS [DOMINO, SPIKE; PMID 17474147]; ENPP3 [DOMINO, SPIKE; PMID 17474147]; EP300 [Lit-BM-17, SPIKE; PMID 20936779, 21988832]; EPPK1 [DOMINO, NetPath, SPIKE, Wang; PMID 12577067, 17145710]
Binding partners, no direction known: ERRFI1 [HINT, HuRI, InnateDB, IntAct, Lit-BM-17, NetPath, SPIKE; PMID 20351267, 21706016, 33961781, 21988832, 20936779, 32296183, 24189400, 19531499]; F2RL2 [DOMINO, SPIKE; PMID 17474147]; FANCA [DOMINO, SPIKE; PMID 17474147]; FASLG [HINT, HPRD, SPIKE; PMID 11741599, 12023017, 12220636, 16713569]; FCGR2B [SPIKE, Wang; PMID 15456754]; FLNA [Adhesome, DOMINO, HINT, Lit-BM-17, SPIKE; PMID 17474147, 12577067, 21706016, 17145710]; FLNB [DOMINO, HINT, Lit-BM-17, SPIKE; PMID 17474147, 12577067, 17145710]; FLNC [DOMINO, SPIKE; PMID 17474147]; FRS3 [HPRD, Wang; PMID 11432792]; GAREM1 [ELM, HINT, HuRI, IntAct, Lit-BM-17, NetPath, SPIKE; PMID 19509291, 32296183, 21706016, 33961781, 20936779, 21988832, 25416956]; GAREM2 [BioGRID, HINT; PMID 24003223, 21706016, 33961781]; GHR [HINT, HPRD, Lit-BM-17; PMID 9632636, 17474147]; GIT1 [Adhesome, HINT, IntAct, Lit-BM-17; PMID 21900206, 21706016]; GRB2 [BioGRID, DOMINO, HINT, HPRD, IntAct, Lit-BM-17, NetPath; PMID 7716522, 12577067, 10395476, 11063574, 11827484, 16165154, 17001728, 17466257, 19886660, 21116482, 22536782, 22726438, 26645482, 30923665, 32510467, 32916312, 34506932, 37336884, 19380743, 24189400, 10022833, 10359574, 10748054, 11394904, 11533253, 11551923, 11726515, 12955078, 14764585, 15882975, 16371368, 17043143, 17673906, 19509291, 19531499, 7505797, 7629168, 7760801, 7791764, 7862167, 7898932, 8235613, 8551221, 8621483, 8647802, 8939605, 8950973, 8995358, 9079622, 9135065, 9199344, 9346925, 9461587, 9544989, 9660791, 9697839, 9733714, 9740800, 9804835, 9815779]; GRB7 [Adhesome, HPRD, SPIKE; PMID 10377264, 16189514]; GSX2 [DOMINO, SPIKE; PMID 17474147]; H3-4 [NetPath, Wang; PMID 12577067]; H3C3 [DOMINO, SPIKE; PMID 12577067]; HELZ [Lit-BM-17, SPIKE; PMID 20936779, 21988832]; HIPK3 [SPIKE; PMID 20936779]; HNRNPC [HPRD, Lit-BM-17, SPIKE; PMID 9516488, 16189514]; HNRNPK [HINT, IntAct, Lit-BM-17, SPIKE; PMID 12577067, 20936779, 21988832, 25416956, 19380743, 17145710]; HNRNPR [DOMINO, SPIKE; PMID 17474147]; HSPA5 [HINT, IntAct, Lit-BM-17, SPIKE; PMID 12577067, 20936779, 19380743]; ID4 [DOMINO, SPIKE; PMID 17474147]; INPPL1 [Adhesome, HINT, SPIKE, Wang; PMID 19380743, 21706016, 15456754]; INSR [Adhesome, Wang; PMID 9083103]; IQGAP1 [DOMINO, NetPath, SPIKE; PMID 12577067, 17145710]; ISG20L2 [DOMINO, SPIKE; PMID 17474147]; ITGA6 [Adhesome, HPRD; PMID 7556090]
Binding partners, no direction known: ITGB4 [Adhesome, HPRD, SPIKE; PMID 9171350, 16713569]; KIF13A [DOMINO, SPIKE; PMID 17474147]; KIF3A [SPIKE; PMID 20936779]; KRT17 [DOMINO, NetPath, SPIKE, Wang; PMID 12577067, 17145710]; KRT18 [DOMINO, NetPath, SPIKE, Wang; PMID 12577067, 17145710]; KRT7 [DOMINO, NetPath, SPIKE, Wang; PMID 12577067, 17145710]; KRT8 [DOMINO, HINT, Lit-BM-17, SPIKE, Wang; PMID 12577067, 20936779, 17145710]; LAT2 [BioGRID, HINT, HPRD, InnateDB, NetPath, SPIKE, Wang; PMID 12514734, 19879355, 17277102, 14722116, 12486104, 16713569]; LAX1 [HPRD, NetPath, SPIKE, Wang; PMID 12359715]; LIME1 [HPRD, NetPath, SPIKE, Wang; PMID 16249387]; MAP1A [SPIKE; PMID 20936779]; MAP4K3 [IntAct, Lit-BM-17, SPIKE; PMID 17474147, 20936779, 21706016]; MAPK9 [BioGRID, HINT; PMID 7642542, 9019171]; MED28 [HINT, HPRD, IntAct, Lit-BM-17, SPIKE; PMID 15467741, 16899217, 17145710]; MEPE [DOMINO, SPIKE; PMID 17474147]; MPRIP [NetPath, SPIKE; PMID 12577067]; MSI2 [SPIKE; PMID 20936779]; MT-ATP8 [SPIKE; PMID 20936779]; MT-ND4 [SPIKE; PMID 20936779]; MTA1 [HPRD, SPIKE; PMID 11483358, 16189514]; MYBPC2 [DOMINO, SPIKE; PMID 17474147]; MYH11 [SPIKE; PMID 20936779]; MYH9 [Adhesome, HINT, IntAct, Lit-BM-17, SPIKE; PMID 20936779, 12577067, 24189400, 17145710]; MYO18A [HINT, SPIKE; PMID 12577067, 20936779, 17145710]; MYO18A [HINT, SPIKE; PMID 12577067, 20936779, 17145710]; NAP1L5 [SPIKE; PMID 20936779]; NCKIPSD [HINT, HPRD, SPIKE; PMID 11157975, 11509578, 35016035, 16189514]; NCL [HINT, Lit-BM-17, SPIKE; PMID 12577067, 20936779, 17145710]; NFYB [SPIKE; PMID 20936779]; NKX2-1 [DOMINO, SPIKE; PMID 17474147]
Binding partners, no direction known: NPM1 [HINT, HPRD; PMID 12577067, 9819383, 8633037]; NTRK2 [KEGG, Wang]; NXPH3 [DOMINO, SPIKE; PMID 17474147]; OS9 [DOMINO, SPIKE; PMID 17474147]; PAK2 [DOMINO, HPRD, Lit-BM-17, SPIKE; PMID 16374509]; PAX3 [DOMINO, SPIKE; PMID 17474147]; PDCD6IP [Lit-BM-17, SPIKE; PMID 20936779, 21988832]; PHACTR2 [DOMINO, SPIKE; PMID 17474147]; PIK3AP1 [HINT, IntAct, Lit-BM-17; PMID 21706016, 33961781, 21988832]; PIK3C2B [HINT, HPRD, IntAct, Lit-BM-17, NetPath, SPIKE, Wang; PMID 11533253, 21706016, 33961781, 17474147, 19380743]; PIK3CA [Adhesome, HINT, IntAct, Wang; PMID 19380743, 7759531, 21706016, 33961781, 32814053]; PIK3R1 [DOMINO, HINT, HPRD, InnateDB, IntAct, Lit-BM-17, NetPath, SPIKE, Wang; PMID 16219545, 18346204, 21706016, 7642581, 7737969, 7759531, 8647120, 8662998, 7642542, 8621719, 20936779, 25416956, 11418612, 19380743, 9174058, 9541596, 9886492, 10973965, 19531499, 7791764, 16713569]; PIK3R2 [HINT, HPRD, IntAct, Lit-BM-17, NetPath, SPIKE, Wang; PMID 21706016, 8662998, 20936779, 19380743, 19531499, 7791764]; PIK3R3 [HINT, HuRI, IntAct; PMID 21706016, 32296183]; PLCG2 [HINT, InnateDB; PMID 10469124]; PLD2 [HINT, IntAct; PMID 16407827, 17276458]; PLEC [Adhesome, DOMINO, NetPath, SPIKE, Wang; PMID 12577067, 17145710]; POLR1B [DOMINO, SPIKE; PMID 17474147]; PPP3CA [HINT, IntAct, Lit-BM-17, SPIKE; PMID 12577067, 17474147, 21900206, 17145710]; PRKAB1 [HINT, InnateDB, Lit-BM-17, SPIKE; PMID 17849173, 18624398]; PRKAR1A [HPRD, NetPath, SPIKE, Wang; PMID 9050991, 16189514]; PRMT5 [HINT, IntAct, SPIKE; PMID 12577067, 32814053, 17145710]; PRNP [Adhesome, HPRD, SPIKE; PMID 11571277, 15301538, 16713569]; PRNP [Adhesome, HPRD, SPIKE; PMID 11571277, 15301538, 16713569]; PRRC2A [HPRD, Lit-BM-17, SPIKE; PMID 14667819, 21988832, 16713569]; PTPN12 [Adhesome, HINT, HPRD, NetPath, SPIKE, Wang; PMID 9135065, 21706016]; PTPN13 [DOMINO, SPIKE; PMID 17474147]; PTPN22 [HPRD, Lit-BM-17; PMID 11882361]; PTPN23 [HINT, IntAct, SPIKE; PMID 21179510, 33961781, 20936779]; PTPRE [BioGRID, HINT, HPRD; PMID 10490839, 27880917, 28330616, 33961781]
Binding partners, no direction known: PTPRK [DOMINO, SPIKE; PMID 17474147]; RACGAP1 [DOMINO, NetPath, SPIKE; PMID 12577067]; RALGPS1 [HPRD, SPIKE; PMID 10747847, 16189514]; RAPGEF1 [Adhesome, DOMINO, HINT, HPRD, IntAct, Lit-BM-17, NetPath, SPIKE, Wang; PMID 20936779, 7512734, 8621483, 8631894, 8943292, 17474147]; RAPSN [HPRD, SPIKE; PMID 9856458, 16189514]; RASGRF1 [Cui2007, Wang]; RB1 [IntAct, Lit-BM-17; PMID 25814554]; RBBP6 [Lit-BM-17, SPIKE; PMID 20936779, 21706016]; REPS1 [CA1, Cui2007, HPRD, NetPath, SPIKE, Wang; PMID 9395447, 16189514]; REPS2 [BioGRID, DOMINO, HINT, HPRD, IntAct, Lit-BM-17, NetPath; PMID 18647389, 9422736]; RIF1 [SPIKE; PMID 20936779]; RIN3 [DOMINO, SPIKE; PMID 17474147]; RRAS [DOMINO, SPIKE; PMID 17474147]; SELL [HPRD, InnateDB; PMID 8986819]; SF3B4 [IntAct, Lit-BM-17, SPIKE; PMID 17474147, 21988832]; SH2B1 [Adhesome, HINT, HPRD, HuRI, Wang; PMID 9742218, 9856458]; SH2B2 [CA1, Cui2007, HPRD, KEGG, NetPath, SPIKE, Wang; PMID 9856458, 9233773]; SH2B3 [HPRD, KEGG; PMID 8649391, 8995445]; SH2D4A [HuRI, IntAct, SPIKE; PMID 20936779, 32296183]; SH3D19 [SPIKE; PMID 20936779]; SH3KBP1 [Adhesome, CA1, Cui2007, HINT, HPRD, SPIKE, Wang; PMID 10921882, 11152963, 12242006, 14551136, 9507006, 16713569]; SHANK2 [DOMINO, SPIKE; PMID 17474147]; SHANK3 [DOMINO, Lit-BM-17, SPIKE, Wang; PMID 17474147, 21988832]; SHROOM2 [DOMINO, SPIKE; PMID 17474147]; SIGLEC7 [HPRD, SPIKE; PMID 8188688, 17474147]; SKAP1 [HPRD, NetPath, SPIKE, Wang; PMID 12171928]; SLC1A2 [SPIKE; PMID 20936779]; SLC23A1 [DOMINO, SPIKE; PMID 17474147]; SMU1 [DOMINO, NetPath, SPIKE; PMID 12577067]; SNRPD2 [DOMINO, NetPath, SPIKE, Wang; PMID 12577067, 19531499, 17145710]
Binding partners, no direction known: SNX3 [DOMINO, SPIKE; PMID 17474147]; SOCS1 [HPRD, NetPath, Wang; PMID 10022833]; SOCS7 [HPRD, HuRI; PMID 9344857]; SPATA2L [HINT, HuRI, IntAct; PMID 33961781, 32296183]; SPTBN1 [HINT, Lit-BM-17, SPIKE; PMID 12577067, 20936779, 17145710]; SS18 [SPIKE; PMID 20936779]; STAMBP [ELM, HINT, HPRD, IntAct, Lit-BM-17, SPIKE; PMID 10982817, 11314042, 12773374, 16730941, 19615732, 20159979, 21706016, 33961781, 20936779, 25416956, 31515488, 12810066, 26186194]; STK32C [SPIKE; PMID 20936779]; SUV39H2 [DOMINO, SPIKE; PMID 17474147]; SYN1 [BioGRID, HPRD; PMID 8022809, 10899172]; SYNJ1 [HINT, HPRD; PMID 21706016, 33961781, 11292345, 7982917, 9388224]; SYNJ2 [HPRD, IntAct, Lit-BM-17, SPIKE; PMID 9388224, 17474147, 20936779]; TAL2 [DOMINO, SPIKE; PMID 17474147]; TCERG1 [SPIKE; PMID 20936779]; TGOLN2 [DOMINO, SPIKE; PMID 17474147]; THEMIS [ELM, HINT, IntAct; PMID 23460737, 21189249, 25535246, 28046066, 33961781]; TLR9 [DOMINO, SPIKE; PMID 17474147]; TNFRSF1A [BioGRID, HPRD, NetPath, SPIKE; PMID 10359574, 16189514]; TOM1L1 [HINT, HPRD; PMID 11711534, 19798056, 12345679]; TP63 [HPRD, SPIKE; PMID 8695800, 16713569]; TRAIP [DOMINO, SPIKE; PMID 17474147]; TSPAN2 [IntAct, Lit-BM-17; PMID 25814554]; TUBA1A [CA1, Wang; PMID 8910394]; TUBA1B [CA1, Wang; PMID 8910394]; TUBA4A [SPIKE, Wang; PMID 17145710]; TUBB [Cui2007, Wang]; TYRO3 [HuRI, IntAct; PMID 32296183]; UBA52 [SPIKE; PMID 20936779]; UBC [HINT, SPIKE; PMID 12577067, 19850743]; USP53 [SPIKE; PMID 20936779]
Binding partners, no direction known: VAV3 [Adhesome, BioGRID, DOMINO, HINT, HPRD, HuRI, IntAct, Lit-BM-17, NetPath, SPIKE, Wang; PMID 11094073, 12577067, 18654987, 20936779, 21706016, 32296183, 17145710]; VCP [IntAct, Lit-BM-17; PMID 25814554]; WAS [HINT, HPRD, InnateDB, SPIKE; PMID 10590061, 8805332, 8892607, 9307968, 10224664, 16713569]; WDR1 [HINT, Lit-BM-17, SPIKE; PMID 12577067, 18624398, 17145710]; WDR44 [HINT, Lit-BM-17, SPIKE; PMID 21706016, 20936779]; WIPF1 [HINT, IntAct, Lit-BM-17, SPIKE; PMID 21706016, 33961781, 20936779, 21988832]; WIPF2 [HINT, IntAct, Lit-BM-17, SPIKE; PMID 21706016, 33961781, 20936779, 21988832]

Intercellular roles and location: intracellular, intracellular intercellular related
SIGNOR pathways: Acute Myeloid Leukemia; Adipogenesis; B-cell activation; COVID-19 Causal Network; Colorectal Carcinoma; EGFR Signaling; GPCR_CRC; GPCR_HCC; Glioblastoma Multiforme; Hepatocellular Tumor; IL6 Signaling; Inhibition of Apoptosis; Insulin Signaling; Integrin Signaling; Luminal Breast Cancer; Macropinocytosis ; Malignant Melanoma; Mitochondrial dynamics in T cell exhaustion; Non-small-cell lung cancer (NSCLC); Noonan syndrome; PI3K/AKT Signaling; Rhabdomyosarcoma; SAPK/JNK Signaling; SARS-CoV MAPK PERTURBATION; T cell activation; Thyroid cancer; VEGF Signaling
NetPath pathways: Advanced glycation end-products (AGE/RAGE); Alpha6 Beta4 Integrin; B cell receptor (BCR); Brain-derived neurotrophic factor (BDNF); Epidermal growth factor receptor (EGFR); Fibroblast growth factor-1 (FGF1); Gastrin; Ghrelin; Interleukin-11 (IL-11); Interleukin-2 (IL-2); Interleukin-3 (IL-3); Interleukin-4 (IL-4); Interleukin-5 (IL-5); Interleukin-6 (IL-6); Interleukin-9 (IL-9); Kit Receptor; Leptin; Oncostatin-M (OSM); Prolactin; T Cell Receptor (TCR); Transforming growth factor beta (TGF-beta) receptor; Tumor necrosis factor (TNF) alpha